(R)-pantothenate biosynthesis in Yersinia pseudotuberculosis serotype IB (strain PB1/+)

Class: Cofactor biosynthesis

Sub-pathway: (R)-pantoate from 3-methyl-2-oxobutanoate
Step 1 of 2: 3-methyl-2-oxobutanoate hydroxymethyltransferase, gene panB (YPTS_0761), UniProt B2K534, EC 2.1.2.11
  (6R)-5,10-methylene-5,6,7,8-tetrahydrofolate + 3-methyl-2-oxobutanoate + H2O = 2-dehydropantoate + (6S)-5,6,7,8-tetrahydrofolate [RHEA:11824]
  Cofactors: Mg(2+)
  Location: Cytoplasm
  Evidence for the pathway: by sequence model

Sub-pathway: beta-alanine from L-aspartate
Step 1 of 1: Aspartate 1-decarboxylase, gene panD (YPTS_0759), UniProt B2K532, EC 4.1.1.11
  L-aspartate + H(+) = beta-alanine + CO2 [RHEA:19497]
  Cofactors: pyruvate
  Location: Cytoplasm
  Evidence for the pathway: by sequence model

Sub-pathway: (R)-pantothenate from (R)-pantoate and beta-alanine
Step 1 of 1: Pantothenate synthetase, gene panC (YPTS_0760), UniProt B2K533, EC 6.3.2.1
  (R)-pantoate + beta-alanine + ATP = (R)-pantothenate + AMP + diphosphate + H(+) [RHEA:10912]
  Location: Cytoplasm
  Evidence for the pathway: by sequence model
